Automatic matches of the figure's words to Homo sapiens gene names (unchecked): LRP6, LRP5, APC, CTNNB1, GSK3B

Caption: Canonical Wnt signalling. (A) In the absence of Wnt ligand, β-catenin is bound to the destruction complex of Axin, APC, and GSK3β and is phosphorylated and targeted for ubiquitin-mediated degradation. SFRP directly binds to Wnt outside the cell preventing it from binding to the frizzled (Fz) receptor, while Dkk competitively inhibits the binding of Wnt to LRP5/6 co-receptor. SFRP can also bind to Fz preventing Wnts from binding to Fzd. (B) Wnt binding to Fz and LRP5/6 receptor can initiate the canonical Wnt pathway. Dishevelled (Dsh) is phosphorylated and Axin relocates to the cell membrane with inhibition of the β-catenin destruction complex. β-Catenin accumulates within the cytoplasm and translocates to the nucleus where it associates with the TCF group of transcription factors to initiate Wnt-dependent target gene transcription.
Paper: Cell–cell interaction in the heart via Wnt/β-catenin pathway after cardiac injury. Arjun Deb. Cardiovasc Res. 2014 May 1;102(2):214-223. PMC3989450, F2
Pathway figure: Canonical Wnt signalling
